Urea
Bos taurus, Comparative Toxicogenomics Database, MeSH D014508

Interactions in context:
- Urea inhibits the reaction [Metronidazole binds to ALB protein] (PMID 6332091)
- Urea inhibits the reaction [Misonidazole binds to ALB protein] (PMID 6332091)

Effects on cell and tissue processes:
- [Revalor affects urate metabolic process] which results in decreased abundance of Urea, in Serum (PMID 24987078)
- [Zilpaterol affects urate metabolic process] which results in decreased abundance of Urea, in Serum (PMID 24987078)
- [Fatty Acids, Nonesterified affects urea metabolic process] which results in decreased abundance of Urea, in Hepatocytes, Cells, Cultured (PMID 37709032)
- nuciferine inhibits the reaction [[Fatty Acids, Nonesterified affects urea metabolic process] which results in decreased abundance of Urea], in Hepatocytes, Cells, Cultured (PMID 37709032)
- TFEB affects the reaction [nuciferine inhibits the reaction [[Fatty Acids, Nonesterified affects urea metabolic process] which results in decreased abundance of Urea]], in Hepatocytes, Cells, Cultured (PMID 37709032)
